Glycolysis in Parvibaculum lavamentivorans (strain DS-1 / DSM 13023 / NCIMB 13966)

Class: Carbohydrate degradation

Sub-pathway: pyruvate from D-glyceraldehyde 3-phosphate
Step 3 of 5: 2,3-bisphosphoglycerate-dependent phosphoglycerate mutase, gene gpmA (Plav_3570), UniProt A7HZ35, EC 5.4.2.11
  (2R)-2-phosphoglycerate = (2R)-3-phosphoglycerate [RHEA:15901]
  Evidence for the pathway: by sequence model
Step 4 of 5: Enolase, gene eno (Plav_3143), UniProt A7HXW7, EC 4.2.1.11
  (2R)-2-phosphoglycerate = phosphoenolpyruvate + H2O [RHEA:10164]
  Cofactors: Mg(2+)
  Location: Cytoplasm. Secreted. Cell surface
  Function: Catalyzes the reversible conversion of 2-phosphoglycerate (2-PG) into phosphoenolpyruvate (PEP). It is essential for the degradation of carbohydrates via glycolysis.
  Evidence for the pathway: by sequence model
